Kv3.3
Class: voltage-gated ion channel
Family: Voltage-gated potassium channels (Kv)
Genes: human KCNC3; mouse Kcnc3; rat Kcnc3

Ligands:
Approved drug: fampridine (channel blocker; pIC50 2.9; rat; PMID 1381835)
tetraethylammonium (channel blocker, non-selective; pIC50 3.9; rat; PMID 1381835)